BUB1: innate immunity interactions
Curated in InnateDB. Organism: Homo sapiens.

- BUB1 interacts with BUB3 (physical association). affinity chromatography technology, PMID 16760428; two hybrid, PMID 25416956